RHEA:21060: 3,4-dichloroaniline N-malonyltransferase

Enzyme classification: EC 2.3.1.114, 3,4-dichloroaniline N-malonyltransferase
Equation: 3,4-dichloroaniline + malonyl-CoA = N-(3,4-dichlorophenyl)malonamate + CoA
Left side:
- 3,4-dichloroaniline: CHEBI:16767; formula C6H5Cl2N, charge 0; SMILES Nc1ccc(Cl)c(Cl)c1
- malonyl-CoA [malonyl-CoA(5−)]: CHEBI:57384; formula C24H33N7O19P3S, charge -5; SMILES CC(C)(COP(=O)([O-])OP(=O)([O-])OC[C@H]1O[C@@H](n2cnc3c(N)ncnc32)[C@H](O)[C@@H]1OP(=O)([O-])[O-])[C@@H](O)C(=O)NCCC(=O)NCCSC(=O)CC(=O)[O-]
Right side:
- N-(3,4-dichlorophenyl)malonamate: CHEBI:17318; formula C9H6Cl2NO3, charge -1; SMILES O=C([O-])CC(=O)Nc1ccc(Cl)c(Cl)c1
- CoA [coenzyme A(4−)]: CHEBI:57287; formula C21H32N7O16P3S, charge -4; SMILES CC(C)(COP(=O)([O-])OP(=O)([O-])OC[C@H]1O[C@@H](n2cnc3c(N)ncnc32)[C@H](O)[C@@H]1OP(=O)([O-])[O-])[C@@H](O)C(=O)NCCC(=O)NCCS
Reaction SMILES (left to right): NC1=CC(Cl)=C(Cl)C=C1.CC(C)(COP(=O)([O-])OP(=O)([O-])OC[C@H]1O[C@@H](N2C=NC3=C2N=CN=C3N)[C@H](O)[C@@H]1OP(=O)([O-])[O-])[C@@H](O)C(=O)NCCC(=O)NCCSC(=O)CC(=O)[O-]>>O=C([O-])CC(=O)NC1=CC=C(Cl)C(Cl)=C1.CC(C)(COP(=O)([O-])OP(=O)([O-])OC[C@H]1O[C@@H](N2C=NC3=C2N=CN=C3N)[C@H](O)[C@@H]1OP(=O)([O-])[O-])[C@@H](O)C(=O)NCCC(=O)NCCS
Status: approved, chemically balanced.
Gene Ontology function: GO:0047163 3,4-dichloroaniline N-malonyltransferase activity
Cross-references: MetaCyc 2.3.1.114-RXN; KEGG R04050

Literature: PMID:6497391
